# AIP-RET complex

Organism: Homo sapiens
Source: CORUM
Cell line: HEK293 cells; SH-SY5Y cells
Purification: anti bait coimmunoprecipitation
Reference: PMID 19366855

RET bound to the co-chaperone aryl hydrocarbon receptor-interacting protein (AIP) prevents the formation of the antiapoptotic AIP-survivin complex. The AIP-RET complex is present in the pituitary gland in vivo, therefore it is tempting to speculate that the interaction between RET and AIP might have a role in pituitary adenoma tumorigenesis.

Subunits (2):
- AIP (AHR interacting HSP90 co-chaperone): AH receptor-interacting protein
- RET (ret proto-oncogene): Proto-oncogene tyrosine-protein kinase receptor Ret

Functions: negative regulation of apoptotic process
